A lipid-related gene of Arabidopsis thaliana (LIPID MAPS Proteome Database).

Function: Promotes the number of phloem (pro)cambial and pericycle cells. {ECO:0000269 PubMed:12472696}.
Similarity: Belongs to the plant LTP family. {ECO:0000305}.
Tissue Specificity: Expressed in vascular tissues of all organs. {ECO:0000269 PubMed:12472696}.
GO function: lipid binding (IEA)
GO process: transport (IEA)
GO component: anchored component of membrane (TAS)
Domains: Bifunctional inhibitor/plant lipid transfer protein/seed storage helical domain

Name of this entry: AT5G13900, lipid transfer-like protein VAS (Arabidopsis thaliana).